Pathway figure: Proposed pathway of Gal metabolism in melon fruit, emphasizing the dual role of the UGGPase
Paper: Cloning and Expression Analysis of a UDP-Galactose/Glucose Pyrophosphorylase from Melon Fruit Provides Evidence for the Major Metabolic Pathway of Galactose Metabolism in Raffinose Oligosaccharide Metabolizing Plants. Nir Dai, et al. Plant Physiol. 2006 Sep;142(1):294-304. PMC1557607, Figure 6
Possible Homo sapiens genes, matched automatically to the figure's text: PPA1

Caption: Proposed pathway of Gal metabolism in melon fruit, emphasizing the dual role of the UGGPase. The enzymes involved in Gal metabolism in melon fruit are represented in italics.
